Pathway figure: Histone acetyltransferase CBP participates in regulating the DNA damage response through ATM after double-strand breaks
Paper: The histone acetyltransferase CBP participates in regulating the DNA damage response through ATM after double-strand breaks. Wafaa S. Ramadan, et al. Genome Biol. 2025;26(NA). PMC11980100, F9
Automatic matches of the figure's words to Homo sapiens gene names (unchecked): H2AX, ATM, MRE11, RAD50

Caption: Proposed model of the involvement of CBP in DNA damage response pathway [48]
